# formamidopyrimidine nucleoside triphosphate amidohydrolase
KEGG reaction R05046

[Equation]
Formamidopyrimidine nucleoside triphosphate + H2O <=> 2,5-Diaminopyrimidine nucleoside triphosphate + Formate

[Compounds]
* H2O (C00001, H2O)
* Formate (C00058, CH2O2)
* Formamidopyrimidine nucleoside triphosphate (C05922, C10H18N5O15P3)
* 2,5-Diaminopyrimidine nucleoside triphosphate (C05923, C9H18N5O14P3)

[Substrate-product pairs]
* Formamidopyrimidine nucleoside triphosphate / 2,5-Diaminopyrimidine nucleoside triphosphate (RC00263)
* Formate / Formamidopyrimidine nucleoside triphosphate (RC00323)

[Pathways]
* Folate biosynthesis (map00790)
* Metabolic pathways (map01100)

[Modules]
* Tetrahydrofolate biosynthesis, GTP => THF (M00126)
* Tetrahydrofolate biosynthesis, mediated by PTPS, GTP => THF (M00841)
* Tetrahydrobiopterin biosynthesis, GTP => BH4 (M00842)
* L-threo-Tetrahydrobiopterin biosynthesis, GTP => L-threo-BH4 (M00843)
* PreQ1 biosynthesis, GTP => 7-Aminomethyl-7-deazaguanine (M00988)

[Enzymes]
* GTP cyclohydrolase I (EC 3.5.4.16)

[Orthologs]
* GTP cyclohydrolase IA (GCH1, folE, K01495): human GCH1; budding yeast FOL2; Arabidopsis AT3G07270; E. coli folE
* GTP cyclohydrolase IB (folE2, K09007)
* GTP cyclohydrolase I (K22391)

[Comment]
* the second step of four-step reaction (see R00424, R00428+R05046+R05048+R04639)
* following after R00428
* subsequently R05048
